Organism: not recorded

Reactions catalysed
D-Ribulose 1,5-bisphosphate + Oxygen => 3-Phosphoglyceric acid + 2 Hydrogen Ion + Phosphoglycolic acid

Enzyme or complex: Ribulose bisphosphate carboxylase large chain (Solyc00g203660.1, UniProt K4ARX4)